hsa-miR-2681-3p
Homo sapiens, miRTarBase

Content: experimentally tested microRNA to target interactions; genes are those of the organism named

Weak evidence from HITS-CLIP, PMID 19536157 (10):
- QTMAN (queuosine-tRNA mannosyltransferase)
- ZG16 (zymogen granule protein 16)
- BDP1 (BDP1 general transcription factor IIIB subunit)
- DCTN6 (dynactin subunit 6)
- LLPH (LLP homolog, long-term synaptic facilitation factor)
- SMC2 (structural maintenance of chromosomes 2)
- TMCO1 (transmembrane and coiled-coil domains 1)
- TGFBRAP1 (transforming growth factor beta receptor associated protein 1)
- CX3CL1 (C-X3-C motif chemokine ligand 1)
- ZNF28 (zinc finger protein 28)

Weak evidence from HITS-CLIP, PMID 23313552 (5):
CEP135, KCNA7, LYRM4, NUDT16, SOAT1

Weak evidence from HITS-CLIP, PMID 23824327 (7):
- ARHGAP18 (Rho GTPase activating protein 18)
- BMS1 (BMS1 ribosome biogenesis factor)
- DRAXIN (dorsal inhibitory axon guidance protein)
- OLA1 (Obg like ATPase 1)
- ORAI2 (ORAI calcium release-activated calcium modulator 2)
- SLC1A5 (solute carrier family 1 member 5)
- TESPA1 (thymocyte expressed, positive selection associated 1)

Weak evidence from PAR-CLIP, PMID 20371350 (4):
CDT1, MRPL17, NAMPT, ZNF678

Weak evidence from PAR-CLIP, PMID 21572407 (5):
MAFK SPARC APOL6 NUTF2 TBPL1

Weak evidence from PAR-CLIP, PMID 22012620 (2):
- SULT1B1 (sulfotransferase family 1B member 1)
- SLC25A42 (solute carrier family 25 member 42)

Weak evidence from PAR-CLIP, PMID 22291592 (1):
KREMEN1

Weak evidence from PAR-CLIP, PMID 23446348 (2):
- ZNF354B (zinc finger protein 354B)
- RPL7 (ribosomal protein L7)

Weak evidence from PAR-CLIP, PMID 23592263 (6):
- AP1G1 (adaptor related protein complex 1 subunit gamma 1)
- IGF2R (insulin like growth factor 2 receptor)
- PCBP1 (poly(rC) binding protein 1)
- RBM27 (RNA binding motif protein 27)
- SYNCRIP (synaptotagmin binding cytoplasmic RNA interacting protein)
- YWHAZ (tyrosine 3-monooxygenase/tryptophan 5-monooxygenase activation protein zeta)

Weak evidence from PAR-CLIP, PMID 26701625 (3):
- NLGN2 (neuroligin 2)
- OCIAD1 (OCIA domain containing 1)
- PGBD4 (piggyBac transposable element derived 4)

Weak evidence from PAR-CLIP, PMID 27292025 (3):
- FFAR1 (free fatty acid receptor 1)
- TMED4 (transmembrane p24 trafficking protein 4)
- ZNF607 (zinc finger protein 607)
